Pathway figure: DSB repair pathways.1017In the C-NHEJ pathway, DSB formation induces binding to broken ends by KU70/80 heterodimers that subsequently recruit the DNA damage response kinase (DDK) complex such as DNA-PKcs in mammals
Paper: Challenges and Perspectives in Homology-Directed Gene Targeting in Monocot Plants. Tien Van Vu, et al. Rice (N Y). 2019;12:95. PMC6923311, F1
Text mining of the figure suggests these Homo sapiens genes: H2AX, RIF1, BRCA1, ATM, EXO1, DNA2, POLQ, FEN1, GC

Caption: DSB repair pathways.1017In the C-NHEJ pathway, DSB formation induces binding to broken ends by KU70/80 heterodimers that subsequently recruit the DNA damage response kinase (DDK) complex such as DNA-PKcs in mammals. DDK then activates the 53BP1/RIF1 complex, which plays a role in shielding the broken ends from resection by antagonizing BRCA1/CtIP activity. DNA-PK also activates other KU-recruited proteins, such as XLF, XRCC4 and Lig4, for ligating the broken ends. In the HDR pathway, DSB formation induces cell cycle arrest initiated with the activation of ATM resulting from sensing a chromatin structure change. Activated monomeric ATM then phosphorylates the MRN complex and P53/SOG1, which regulates the cell cycle checkpoint and arrest. MRN activation supports end resection for HDR. Limited resection leads to MMEJ, and if a substantial level of resection is formed in the absence of a donor template, SSA is likely to be used for the repair. MMEJ requires PARP and Pol Q for its processes, and SSA requires the role of RAD52. Both MMEJ and SSA require the ssDNA flap endonuclease FEN1 and Lig3/Lig1:XRCC1 for ligating final products. Extensive resection of the broken ends is facilitated by Exonuclease 1 (Exo1) and/or Dna2. In the presence of donor template, the 3′ overhangs of resected ends could be protected by RPA binding and then recruiting RAD51 to the ssDNA with support and control by BRCA2. RAD51 binds to the resected ssDNA overhang, forming nucleoprotein filaments or presynaptic filaments. With the support of RAD54, the filament structure invades the donor template sequence and searches for and anneals to the complementary sequence; then, displacement loop (D-loop) formation occurs. Subsequently, the free 3′ OH end of the invaded ssDNA primes donor template-dependent DNA synthesis. This process determines the outcomes of HDR with several sub-pathways (DSBR with dHJ and SDSA) with the supportive activity of RAD5A, RECQ4A and MUS81. The DNA fragments and protein structures are not pictured to scale. The potential proteins involved in the processes of each pathway or sub-pathway are denoted adjacent to their approaching lines. XRCC: X-ray repair cross-complementing protein; XLF: XRCC4-like factor; Lig4: DNA ligase 4; PARP: poly-ADP-ribose polymerase; Pol Q: DNA polymerase theta
